MNXR167171: reaction in the MetaNetX namespace

Reaction: 2-[(3S)-3-carboxy-3-(dimethylamino)propyl]-L-histidyl-[translation elongation factor 2] + S-adenosyl-L-methionine = diphthine-[translation elongation factor 2] + S-adenosyl-L-homocysteine
Not balanced or not checked.
Compounds:
- 2-[(3S)-3-carboxy-3-(dimethylamino)propyl]-L-histidyl-[translation elongation factor 2] (MNXM1089948; rheaG:10171)
- S-adenosyl-L-methionine (MNXM1363767; chebi:59789), C15H23N6O5S, charge 1, SMILES C[S+](CC[C@H]([NH3+])C(=O)[O-])C[C@H]1O[C@@H](N2C=NC3=C2N=CN=C3N)[C@H](O)[C@@H]1O
- diphthine-[translation elongation factor 2] (MNXM1089949; rheaG:10172)
- S-adenosyl-L-homocysteine (MNXM1102167; chebi:57856), C14H20N6O5S, charge 0, SMILES NC1=NC=NC2=C1N=CN2[C@@H]1O[C@H](CSCC[C@H]([NH3+])C(=O)[O-])[C@@H](O)[C@H]1O

The same reaction in each source database:
- Rhea 36427: 2-[(3S)-3-carboxy-3-(dimethylamino)propyl]-L-histidyl-[translation elongation factor 2] + S-adenosyl-L-methionine = diphthine-[translation elongation factor 2] + S-adenosyl-L-homocysteine + H(+)
